EC 1.3.1.29: cis-1,2-dihydro-1,2-dihydroxynaphthalene dehydrogenase (BRENDA)
Reaction: (1R,2S)-1,2-dihydronaphthalene-1,2-diol + NAD+ = naphthalene-1,2-diol + NADH + H+
Class: Oxidoreductases > Acting on the CH-CH group of donors > With NAD+ or NADP+ as acceptor
Synonyms: (+)-cis-naphthalene dihydrodiol dehydrogenase, 1,2-dihydro-1,2-dihydroxynaphthalene dehydrogenase, arene cis-dihydrodiol dehydrogenase, cis-1,2-dihydroxy-1,2-dihydronaphthalene dehydrogenase, cis-dihydrodiol naphthalene dehydrogenase, cis-naphthalene dihydrodiol dehydrogenase, dehydrogenase, 1,2-dihydro-1,2-dihydroxynaphthalene, NahB, NahB_JF8, naphthalene cis-dihydrodiol dehydrogenase, naphthalene dihydrodiol dehydrogenase, ncd, NDDH, NDDPI, PDDH, polycyclic aromatic hydrocarbons dihydrodiol dehydrogenase
KEGG pathways: Benzoate degradation; Chlorocyclohexane and chlorobenzene degradation; Microbial metabolism in diverse environments; Naphthalene degradation; Polycyclic aromatic hydrocarbon degradation
MetaCyc pathways: benzene degradation I (aerobic); biphenyl degradation; naphthalene degradation (aerobic)

Barriault, D.; Vedadi, M.; Powlowski, J.; Sylvestre, M. cis-2,3-Dihydro-2,3-dihydroxybiphenyl dehydrogenase and cis-1,2-dihydro-1,2-dihydroxynaphathalene dehydrogenase catalyze dehydrogenation of the same range of substrates (1999), Biochem. Biophys. Res. Commun., 260, 181-187.
Organisms: Pseudomonas putida, Pseudomonas putida G7
Substrates and products: 3,4-dihydro-3,4-dihydroxy-2,2',5,5'-tetrachlorobiphenyl + NAD+ -> 3,4-dihydroxy-2,2',5,5'-tetrachlorobiphenyl + NADH [Pseudomonas putida, Pseudomonas putida G7]; cis-(1R,2S)-dihydroxy-1,2-dihydronaphthalene + NAD+ -> 1,2-dihydroxynaphthalene + NADH [Pseudomonas putida, Pseudomonas putida G7]; cis-1,2-dihydronaphthalene-1,2-diol + NAD+ <=> naphthalene-1,2-diol + NADH + H+ [Pseudomonas putida, Pseudomonas putida G7]; cis-2,3-dihydro-2,3-dihydroxybiphenyl + NAD+ -> cis-2,3-dihydroxybiphenyl + NADH [Pseudomonas putida, Pseudomonas putida G7]
Cofactors: NAD+ [Pseudomonas putida]
KM: 0.062 mM for 3,4-dihydro-3,4-dihydroxy-2,2',5,5'-tetrachlorobiphenyl (strain G7) [Pseudomonas putida]; 0.11 mM for cis-2,3-dihydro-2,3-dihydroxybiphenyl (strain G7) [Pseudomonas putida]; 0.73 mM for cis-1,2-dihydronaphthalene-1,2-diol (strain G7) [Pseudomonas putida]
kcat: 0.1 s-1 for 3,4-dihydro-3,4-dihydroxy-2,2',5,5'-tetrachlorobiphenyl (strain G7) [Pseudomonas putida]; 51.7 s-1 for cis-2,3-dihydro-2,3-dihydroxybiphenyl (strain G7) [Pseudomonas putida]; 149 s-1 for cis-1,2-dihydronaphthalene-1,2-diol (strain G7) [Pseudomonas putida]

Schell, M.A. Cloning and expression in Escherichia coli of the naphthalene degradation genes from plasmid NAH7 (1983), J. Bacteriol., 153, 822-829.
Organisms: Pseudomonas putida
Substrates and products: cis-(1R,2S)-dihydroxy-1,2-dihydronaphthalene + NAD+ -> 1,2-dihydroxynaphthalene + NADH
Cofactors: NAD+
Specific activity: 0.03 µmol/min/mg (recombinant enzyme expressed in Escherichia coli, induction with salicylate); 0.39 µmol/min/mg (recombinant enzyme expressed in Pseudomonas putida strain AC10)
Cloning: expression in Escherichia coli and Pseudomonas putida

Serdar, C.M.; Gibson, D.T. Isolation and characterization of altered plasmids in mutant strains of Pseudomonas putida NCIB 9816 (1989), Biochem. Biophys. Res. Commun., 164, 764-771.
Organisms: Pseudomonas putida
Substrates and products: cis-(1R,2S)-dihydroxy-1,2-dihydronaphthalene + NAD+ -> 1,2-dihydroxynaphthalene + NADH
Cofactors: NAD+
Specific activity: 0.21 µmol/min/mg (enzyme activity in crude extracts of strain NCIB 9816)

Serdar, C.M.; Gibson, D.T. Studies of nucleotide sequence homology between naphthalene-utilizing strains of bacteria (1989), Biochem. Biophys. Res. Commun., 164, 772-779.
Organisms: Pseudomonas putida
Substrates and products: cis-(1R,2S)-dihydroxy-1,2-dihydronaphthalene + NAD+ -> 1,2-dihydroxynaphthalene + NADH
Cofactors: NAD+
Specific activity: 0.032 µmol/min/mg (enzyme activity in crude extracts of strain PL6 grown on medium containing arginine and salicylate); 0.14 µmol/min/mg (enzyme activity in crude extracts of strain C84-15); 0.205 µmol/min/mg (enzyme activity in crude extracts of strain NP)

Durham, D.R.; Roehl, R.A.; Flickinger, J.L.; Gifford, J.E.; Wattam, R.E. Genetic engineering in Pseudomonas: cloning and expression of catabolic genes (1984), Dev. Ind. Microbiol., 25, 163-174.
Organisms: Pseudomonas putida
Substrates and products: cis-(1R,2S)-dihydroxy-1,2-dihydronaphthalene + NAD+ -> 1,2-dihydroxynaphthalene + NADH
Cofactors: NAD+
Specific activity: 0.015-0.03 µmol/min/mg (recombinant enzyme expressed in Escherichia coli); 0.09-0.182 µmol/min/mg (recombinant enzyme expressed in Pseudomonas putida)
Cloning: expression in Escherichia coli and Pseudomonas putida

Patel, T.R.; Gibson, D.T. Purification and properties of (plus)-cis-naphthalene dihydrodiol dehydrogenase of Pseudomonas putida (1974), J. Bacteriol., 119, 879-888.
Organisms: Pseudomonas putida
Protein: strains NP, PL6 and C84-15
Substrates and products: cis-(1R,2S)-dihydroxy-1,2-dihydronaphthalene + NAD+ -> 1,2-dihydroxynaphthalene + NADH (i.e. cis-naphthalene dihydrodiol, specific for (+)-isomers); cis-1,2-dihydronaphthalene-1,2-diol + NAD+ <=> naphthalene-1,2-diol + NADH + H+; cis-anthracene dihydrodiol + NAD+ -> 1,2-dihydroxyanthracene + NADH (56% of activity with cis-naphthalene dihydrodiol); cis-benzene dihydrodiol + NAD+ -> 1,2-dihydroxybenzene + NADH (4% of activity with cis-naphthalene dihydrodiol); cis-biphenyl dihydrodiol + NAD+ -> 3-phenyl-1,2-dihydroxybenzene + NADH (43% of activity with cis-naphthalene dihydrodiol); cis-ethylbenzene dihydrodiol + NAD+ -> 3-ethyl-1,2-dihydroxybenzene + NADH (48% of activity with cis-naphthalene dihydrodiol); cis-phenanthrene dihydrodiol + NAD+ -> 3,4-dihydroxyphenanthrene + NADH (53% of activity with cis-naphtalene dihydrodiol); cis-toluene dihydrodiol + NAD+ -> 3-methyl-1,2-dihydroxybenzene + NADH (26% of activity with cis-naphthalene dihydrodiol)
Cofactors: NAD+ (absolutely required)
Inhibitors (-): 2,2'-dipyridyl (16.7 mM, 55% inhibition); 8-hydroxyquinoline (16.7 mM, 25% inhibition); EDTA (16.7 mM, 17% inhibition); p-chloromercuribenzoate (16.7 mM, 87% inhibition)
KM: 0.029 mM for NAD+; 0.8 mM for cis-1,2-dihydronaphthalene-1,2-diol
Specific activity: 8.43 µmol/min/mg
Subunits: tetramer (4 * 25500, SDS-PAGE)
Molecular weight: 25500 Da (4 * 25500, SDS-PAGE); 102000 Da (gel filtration)
pH optimum: 8.8-9
Stability: 2-mercaptoethanol stabilizes
Storage: 4°C, 11 days, little loss of activity

Patel, T.R.; Gibson, D.T. Bacterial cis-dihydrodiol dehydrogenases: comparison of physicochemical and immunological protperties (1976), J. Bacteriol., 128, 842-850.
Organisms: Nocardia sp., Pseudomonas putida
Protein: strains NP, PL6 and C84-15 [Pseudomonas putida]
Substrates and products: cis-(1R,2S)-dihydroxy-1,2-dihydronaphthalene + NAD+ -> 1,2-dihydroxynaphthalene + NADH [Pseudomonas putida, Nocardia sp.]; cis-1,2-dihydronaphthalene-1,2-diol + NAD+ <=> naphthalene-1,2-diol + NADH + H+ [Pseudomonas putida, Nocardia sp.]; cis-anthracene dihydrodiol + NAD+ -> 1,2-dihydroxyanthracene + NADH [Pseudomonas putida, Nocardia sp.]; cis-benzene dihydrodiol + NAD+ -> 1,2-dihydroxybenzene + NADH [Pseudomonas putida, Nocardia sp.]; cis-biphenyl dihydrodiol + NAD+ -> 3-phenyl-1,2-dihydroxybenzene + NADH [Pseudomonas putida, Nocardia sp.]; cis-ethylbenzene dihydrodiol + NAD+ -> 3-ethyl-1,2-dihydroxybenzene + NADH [Pseudomonas putida, Nocardia sp.]; cis-phenanthrene dihydrodiol + NAD+ -> 3,4-dihydroxyphenanthrene + NADH [Pseudomonas putida, Nocardia sp.]; cis-toluene dihydrodiol + NAD+ -> 3-methyl-1,2-dihydroxybenzene + NADH [Pseudomonas putida, Nocardia sp.]
Cofactors: NAD+ [Pseudomonas putida, Nocardia sp.]
KM: 0.011 mM for cis-1,2-dihydronaphthalene-1,2-diol [Nocardia sp.]; 0.02 mM for cis-1,2-dihydronaphthalene-1,2-diol (strain NP) [Pseudomonas putida]; 0.024 mM for cis-1,2-dihydronaphthalene-1,2-diol (strain NCIB) [Pseudomonas putida]; 0.024 mM for cis-Toluene dihydrodiol (strain biotype A grown on toluene) [Pseudomonas putida]; 0.05 mM for cis-benzene dihydrodiol (strain biotype A grown on benzene) [Pseudomonas putida]; 0.071 mM for NAD+ (strain biotype A grown on toluene) [Pseudomonas putida]; 0.079 mM for NAD+ (strain biotype A grown on benzene) [Pseudomonas putida]; 0.65 mM for NAD+ [Nocardia sp.]; 1.02 mM for NAD+ (strain NP) [Pseudomonas putida]; 1.04 mM for NAD+ (strain NCIB) [Pseudomonas putida]
Specific activity: 0.19 µmol/min/mg (activity in crude extracts) [Nocardia sp.]; 0.25 µmol/min/mg (activity in crude extracts of strain NP) [Pseudomonas putida]; 0.42 µmol/min/mg (activity in crude extracts of strain NCIB) [Pseudomonas putida]; 0.62 µmol/min/mg (activity in crude extracts of strain biotype A grown on benzene) [Pseudomonas putida]; 0.94 µmol/min/mg (activity in crude extracts of strain biotype A grown on toluene) [Pseudomonas putida]
Molecular weight: 92000 Da (gel filtration) [Nocardia sp.]; 112000 Da (strain NCIB 9816, gel filtration) [Pseudomonas putida]; 155000-160000 Da (biotype A, depending on growth medium, gel filtration) [Pseudomonas putida]
pH optimum: 8.4 [Nocardia sp.]; 8.8-9 [Pseudomonas putida]
Thermal stability: 50 °C (in cell extract: Pseudomonas putida NP stable, other Pseudomonas strains and Nocardia sp. unstable) [Pseudomonas putida, Nocardia sp.]

Sikkema, J.; De Bont, J.A.M. Metabolism of tetralin (1,2,3,4-tetrahydronaphthalene) in Corynebacterium sp. strain C125 (1993), Appl. Environ. Microbiol., 59, 567-572.
Organisms: Corynebacterium sp., Corynebacterium sp. C125
Substrates and products: 1,2,5,6,7,8-hexahydro-cis-1,2-naphthalene diol + NAD+ -> 5,6,7,8-tetrahydro-1,2-naphthalene diol + NADH + H+ [Corynebacterium sp., Corynebacterium sp. C125]; cis-(1R,2S)-dihydroxy-1,2-dihydronaphthalene + NAD+ -> 1,2-dihydroxynaphthalene + NADH [Corynebacterium sp., Corynebacterium sp. C125]; cis-benzene dihydrodiol + NAD+ -> 1,2-dihydroxybenzene + NADH [Corynebacterium sp., Corynebacterium sp. C125]; cis-toluene dihydrodiol + NAD+ -> 3-methyl-1,2-dihydroxybenzene + NADH [Corynebacterium sp., Corynebacterium sp. C125]
Cofactors: NAD+ [Corynebacterium sp.]
Specific activity: 0.007 µmol/min/mg (activity in extracts of cells grown on succinate, substrate cis-benzene diol) [Corynebacterium sp.]; 0.008 µmol/min/mg (activity in extracts of cells grown on succinate, substrate 1,2,5,6,7,8-hexahydro-cis-1,2-naphthalene diol) [Corynebacterium sp.]; 0.012 µmol/min/mg (activity in extracts of cells grown on succinate, substrate cis-toluene diol) [Corynebacterium sp.]; 0.036 µmol/min/mg (activity in extracts of cells grown on tetralin, substrate cis-benzene diol) [Corynebacterium sp.]; 0.041 µmol/min/mg (activity in extracts of cells grown on o-xylene, substrate cis-benzene diol) [Corynebacterium sp.]; 0.067 µmol/min/mg (activity in extracts of cells grown on tetralin, substrate 1,2,5,6,7,8-hexahydro-cis-1,2-naphthalene diol) [Corynebacterium sp.]; 0.084 µmol/min/mg (activity in extracts of cells grown on o-xylene, substrate 1,2,5,6,7,8-hexahydro-cis-1,2-naphthalene diol) [Corynebacterium sp.]; 0.096 µmol/min/mg (activity in extracts of cells grown on o-xylene, substrate cis-toluene diol) [Corynebacterium sp.]; 0.103 µmol/min/mg (activity in extracts of cells grown on tetralin, substrate cis-toluene diol) [Corynebacterium sp.]

Kulakov, L.A.; Allen, C.C.R.; Lipscomb, D.A.; Larkin, M.J. Cloning and characterization of a novel cis-naphthalene dihydrodiol dehydrogenase gene (narB) from Rhodococcus sp. NCIMB120381 (2000), FEMS Microbiol. Lett., 182, 327-331.
Organisms: Rhodococcus sp., Rhodococcus sp. NCIMB12038
Substrates and products: cis-(1R,2S)-dihydroxy-1,2-dihydronaphthalene + NAD+ -> 1,2-dihydroxynaphthalene + NADH [Rhodococcus sp., Rhodococcus sp. NCIMB12038]
Cofactors: NAD+ [Rhodococcus sp.]
Specific activity: 0.0041 µmol/min/mg (recombinant enzyme expressed in Escherichia coli) [Rhodococcus sp.]
Cloning: expression in Escherichia coli [Rhodococcus sp.]

Allen, C.C.R.; Walker, C.E.; Sharma, N.D.; Kerley, N.A.; Boyd, D.R.; Dalton, H. Selectivity studies of the benzene cis-dihydrodiol dehydrogenase enzyme from Pseudomonas putida ML2 with Vicinal diol substrates (2002), Biocatal. Biotransform., 20, 257-264.
Organisms: Pseudomonas putida, Pseudomonas putida 8859
Natural substrates and products: cis-1,2-dihydronaphthalene-1,2-diol + NAD+ -> naphthalene-1,2-diol + NADH [Pseudomonas putida]
Substrates and products: (1R,2S)-cis-1,2-dihydronaphthalene-1,2-diol + NAD+ -> naphthalene-1,2-diol + NADH (best substrate, stereospecific for the (1R,2S)-enantiomer, no activity with the (1S,2R)-enantiomer) [Pseudomonas putida]; (1S,2R)-1,2-dihydroxy-3-methylcyclohexa-3,5-diene + NAD+ -> ? [Pseudomonas putida]; (1S,2R)-1,2-dihydroxy-3-phenylcyclohexa-3,5-diene + NAD+ -> ? [Pseudomonas putida]; (1S,2S)-1,2-dihydroxy-3-bromocyclohexa-3,5-diene + NAD+ -> ? (stereospecific for the (1S,2S)-enantiomer, no activity with the (1R,2R)-enantiomer) [Pseudomonas putida]; (1S,2S)-1,2-dihydroxy-3-chlorocyclohexa-3,5-diene + NAD+ -> ? (stereospecific for the (1S,2S)-enantiomer, no activity with the (1R,2R)-enantiomer) [Pseudomonas putida]; (1S,2S)-1,2-dihydroxy-3-fluorocyclohexa-3,5-diene + NAD+ -> ? (stereospecific for the (1S,2S)-enantiomer, no activity with the (1R,2R)-enantiomer) [Pseudomonas putida]; (1S,2S)-1,2-dihydroxy-3-iodocyclohexa-3,5-diene + NAD+ -> ? (stereospecific for the (1S,2S)-enantiomer, no activity with the (1R,2R)-enantiomer) [Pseudomonas putida]; cis-1,2-dihydrobenzene-1,2-diol + NAD+ -> benzene-1,2-diol + NADH [Pseudomonas putida]; substrate specificity and stereoselectivity, no oxidation of any vicinal alkene diol substrate [Pseudomonas putida]
Cofactors: NAD+ [Pseudomonas putida]
Specific activity: 12 µmol/min/mg (purified enzyme, substrate (1R,2S)-cis-1,2-dihydronaphthalene-1,2-diol) [Pseudomonas putida]; 16 µmol/min/mg (purified enzyme, substrate (1S,2R)-1,2-dihydroxy-3-phenylcyclohexa-3,5-diene) [Pseudomonas putida]; 19 µmol/min/mg (purified enzyme, substrate (1S,2S)-1,2-dihydroxy-3-chlorocyclohexa-3,5-diene) [Pseudomonas putida]; 20 µmol/min/mg (purified enzyme, substrate (1S,2S)-1,2-dihydroxy-3-fluorocyclohexa-3,5-diene) [Pseudomonas putida]; 20.6 µmol/min/mg (purified enzyme, substrate (1S,2S)-1,2-dihydroxy-3-bromocyclohexa-3,5-diene) [Pseudomonas putida]; 21.4 µmol/min/mg (purified enzyme, substrate (1S,2S)-1,2-dihydroxy-3-iodocyclohexa-3,5-diene) [Pseudomonas putida]; 22 µmol/min/mg (purified enzyme, substrate (1S,2R)-1,2-dihydroxy-3-methylcyclohexa-3,5-diene) [Pseudomonas putida]; 26 µmol/min/mg (purified enzyme, substrate cis-1,2-dihydrobenzene-1,2-diol) [Pseudomonas putida]
Source tissue: culture condition:naphthalene-grown cell [Pseudomonas putida]
pH optimum: 8 (assay at) [Pseudomonas putida]
Temperature optimum: 30 °C (assay at) [Pseudomonas putida]
Purification: to homogeneity by ion exchange chromatography and gel filtration [Pseudomonas putida]
Names used: naphthalene cis-dihydrodiol dehydrogenase [Pseudomonas putida]; ncd [Pseudomonas putida]

Jouanneau, Y.; Meyer, C. Purification and characterization of an arene cis-dihydrodiol dehydrogenase endowed with broad substrate specificity toward polycyclic aromatic hydrocarbon dihydrodiols (2006), Appl. Environ. Microbiol., 72, 4726-4734.
Organisms: Novosphingobium aromaticivorans, Novosphingobium aromaticivorans CHY-1
Substrates and products: 2,3-dihydroxy-2,3-dihydrobiphenyl + NAD+ -> 2,3-dihydroxybiphenyl + NADH + H+ [Novosphingobium aromaticivorans, Novosphingobium aromaticivorans CHY-1]; anthracene 1,2-dihydrodiol + NAD+ -> anthracene 1,2-diol + NADH + H+ [Novosphingobium aromaticivorans, Novosphingobium aromaticivorans CHY-1]; benzo(a)anthracene 1,2-dihydrodiol + NAD+ -> benzo(a)anthracene 1,2-diol + NADH + H+ [Novosphingobium aromaticivorans, Novosphingobium aromaticivorans CHY-1]; benzo(a)pyrene-9,10-dihydrodiol + NAD+ -> 9,10-dihydroxy-benzo(a)pyrene + NADH + H+ [Novosphingobium aromaticivorans, Novosphingobium aromaticivorans CHY-1]; chrysene 3,4-dihydrodiol + NAD+ -> chrysene 3,4-diol + NADH + H+ [Novosphingobium aromaticivorans, Novosphingobium aromaticivorans CHY-1]; fluoranthene 2,3-dihydrodiol + NAD+ -> 2,3-dihydroxyfluoranthene + NADH + H+ [Novosphingobium aromaticivorans]; naphthalene-1,2-dihydrodiol + NAD+ -> naphthalene-1,2-diol + NADH + H+ [Novosphingobium aromaticivorans]; phenanthrene 3,4-dihydrodiol + NAD+ -> phenanthrene 3,4-diol + NADH + H+ [Novosphingobium aromaticivorans]; pyrene 4,5-dihydrodiol + NAD+ -> 4,5-dihydroxypyrene + NADH + H+ [Novosphingobium aromaticivorans]
Cofactors: NAD+ [Novosphingobium aromaticivorans]; NADP+ (activity 25fold lower than with NAD+) [Novosphingobium aromaticivorans]
Inhibitors (-): 3,4-Dihydroxyphenanthrene [Novosphingobium aromaticivorans]; NADH [Novosphingobium aromaticivorans]
KM: 0.00141 mM for naphthalene 1,2-dihydrodiol [Novosphingobium aromaticivorans]; 0.00185 mM for phenanthrene 3,4-dihydrodiol [Novosphingobium aromaticivorans]; 0.002 mM for anthracene 1,2-dihydrodiol [Novosphingobium aromaticivorans]; 0.0022 mM for chrysene 3,4-dihydrodiol (at pH 7.0) [Novosphingobium aromaticivorans]; 0.0035 mM for biphenyl 2,3-dihydrodiol (at pH 7.0) [Novosphingobium aromaticivorans]; 0.0036 mM for biphenyl 2,3-dihydrodiol (at pH 9.5) [Novosphingobium aromaticivorans]; 0.0057 mM for chrysene 3,4-dihydrodiol (at pH 9.5) [Novosphingobium aromaticivorans]; 0.0071 mM for benzo(a)anthracene 1,2-dihydrodiol [Novosphingobium aromaticivorans]; 0.16 mM for NAD+ (at pH 7.0, with biphenyl 2,3-dihydrodiol as substrate) [Novosphingobium aromaticivorans]; 0.168 mM for NAD+ (at pH 7.0, with phenanthrene 3,4-dihydrodiol) [Novosphingobium aromaticivorans]
kcat: 5.25 s-1 for fluoranthene 2,3-dihydrodiol [Novosphingobium aromaticivorans]; 6.35 s-1 for pyrene 4,5-dihydrodiol [Novosphingobium aromaticivorans]; 7.9 s-1 for benzo(a)pyrene-9,10-dihydrodiol [Novosphingobium aromaticivorans]; 9.1 s-1 for benzo(a)anthracene 1,2-dihydrodiol [Novosphingobium aromaticivorans]; 16.7 s-1 for phenanthrene 3,4-dihydrodiol [Novosphingobium aromaticivorans]; 20.3 s-1 for chrysene 3,4-dihydrodiol (at pH 7.0) [Novosphingobium aromaticivorans]; 21.6 s-1 for anthracene 1,2-dihydrodiol [Novosphingobium aromaticivorans]; 24.6 s-1 for biphenyl 2,3-dihydrodiol (at pH 7.0) [Novosphingobium aromaticivorans]; 28.2 s-1 for naphthalene 1,2-dihydrodiol [Novosphingobium aromaticivorans]; 218 s-1 for chrysene 3,4-dihydrodiol (at pH 9.5) [Novosphingobium aromaticivorans]; 321 s-1 for biphenyl 2,3-dihydrodiol (at pH 9.5) [Novosphingobium aromaticivorans]
Subunits: tetramer (27731, predicted from sequence analysis, 30000, SDS-PAGE) [Novosphingobium aromaticivorans]
Molecular weight: 27731 Da (27731, predicted from sequence analysis, 30000, SDS-PAGE) [Novosphingobium aromaticivorans]; 103000 Da (gel filtration) [Novosphingobium aromaticivorans]; 110000 Da [Novosphingobium aromaticivorans]
pH optimum: 9.5 [Novosphingobium aromaticivorans]
pH range: 7-9.5 [Novosphingobium aromaticivorans]
Cloning: into pET15b and overexpressed as His-tagged protein in Escherichia coli BL21(DE3) [Novosphingobium aromaticivorans]
Purification: by Co2+-loaded immobilized metal affinity chromatography [Novosphingobium aromaticivorans]
Names used: arene cis-dihydrodiol dehydrogenase [Novosphingobium aromaticivorans]; PDDH [Novosphingobium aromaticivorans]; polycyclic aromatic hydrocarbons dihydrodiol dehydrogenase [Novosphingobium aromaticivorans]

Silva-Stenico, M.E.; Vengadajellum, C.J.; Janjua, H.A.; Harrison, S.T.; Burton, S.G.; Cowan, D.A. Degradation of low rank coal by Trichoderma atroviride ES11 (2007), J. Ind. Microbiol. Biotechnol., 34, 625-631.
Organisms: Trichoderma atroviride, Trichoderma atroviride ES11
Natural substrates and products: the enzyme is involved in coal depolymerisation processes [Trichoderma atroviride, Trichoderma atroviride ES11]
Substrates and products: cis-(1R,2S)-dihydroxy-1,2-dihydronaphthalene + NAD+ -> 1,2-dihydroxynaphthalene + NADH [Trichoderma atroviride, Trichoderma atroviride ES11]
Cofactors: NAD+ [Trichoderma atroviride]
Names used: 1,2-dihydro-1,2-dihydroxynaphthalene dehydrogenase [Trichoderma atroviride]

Sello, G.; Bernasconi, S.; Orsini, F.; Mattavelli, P.; Di Gennaro, P.; Bestetti, G. Biocatalyst expressing cis-naphthalene dihydrodiol dehydrogenase from Pseudomonas fluorescens N3 catalyzes alcohol and 1,2-diol dehydrogenase reactions (2008), J. Mol. Catal. B, 52-53, 67-73.
Organisms: Pseudomonas fluorescens, Pseudomonas fluorescens N3
Substrates and products: cis-(1R,2S)-dihydroxy-1,2-dihydronaphthalene + NAD+ -> 1,2-dihydroxynaphthalene + NADH [Pseudomonas fluorescens, Pseudomonas fluorescens N3]
Cofactors: NAD+ [Pseudomonas fluorescens]
Cloning: expressed in Escherichia coli strain JM109 [Pseudomonas fluorescens]
Names used: cis-naphthalene dihydrodiol dehydrogenase [Pseudomonas fluorescens]; NDDH [Pseudomonas fluorescens]

Costa, D.M.; Costa, M.A.; Guimaraes, S.L.; Coitinho, J.B.; Gomez, S.V.; Brandao, T.A.; Nagem, R.A. A combined approach for enhancing the stability of recombinant cis-dihydrodiol naphthalene dehydrogenase from Pseudomonas putida G7 allowed for the structural and kinetic characterization of the enzyme (2017), Protein Expr. Purif., 132, 50-59.
Organisms: Pseudomonas putida, Pseudomonas putida G7
Protein: nahB (Q9R9Y8) [Pseudomonas putida, Pseudomonas putida G7]
Natural substrates and products: (1R,2S)-1,2-dihydronaphthalene-1,2-diol + NAD+ -> naphthalene-1,2-diol + NADH + H+ [Pseudomonas putida, Pseudomonas putida G7]
Cofactors: NAD+ [Pseudomonas putida]
KM: 0.006 mM for (1R,2S)-1,2-dihydronaphthalene-1,2-diol (at pH 7.0 and 25°C) [Pseudomonas putida]; 0.012 mM for (1R,2S)-1,2-dihydronaphthalene-1,2-diol (at pH 9.4 and 25°C) [Pseudomonas putida]; 0.31 mM for NAD+ (at pH 9.4 and 25°C) [Pseudomonas putida]; 0.35 mM for NAD+ (at pH 7.0 and 25°C) [Pseudomonas putida]
kcat: 5.6 s-1 for (1R,2S)-1,2-dihydronaphthalene-1,2-diol (at pH 7.0 and 25°C) [Pseudomonas putida]; 8.3 s-1 for NAD+ (at pH 7.0 and 25°C) [Pseudomonas putida]; 26.4 s-1 for (1R,2S)-1,2-dihydronaphthalene-1,2-diol (at pH 9.4 and 25°C) [Pseudomonas putida]; 36.6 s-1 for NAD+ (at pH 9.4 and 25°C) [Pseudomonas putida]
Subunits: homotetramer (4 * 27000, His6-tagged enzyme, SDS-PAGE) [Pseudomonas putida]; homotetramer (4 * 29520, calculated from amino acid sequence) [Pseudomonas putida]
Molecular weight: 27521 Da [Pseudomonas putida]; 122000 Da (His6-tagged enzyme, gel filtration) [Pseudomonas putida]
Crystal structure: hanging drop vapor diffusion method, using 0.2 M calcium chloride dehydrate, 0.1 M HEPES sodium pH 7.5, 28% (w/v) polyethylene glycol 400 [Pseudomonas putida]
Cloning: expressed in Escherichia coli Rosetta (DE3) cells [Pseudomonas putida]
Purification: HisTrap column chromatography and Superdex 200 gel filtration [Pseudomonas putida]
Names used: cis-1,2-dihydroxy-1,2-dihydronaphthalene dehydrogenase [Pseudomonas putida]; cis-dihydrodiol naphthalene dehydrogenase [Pseudomonas putida]; NahB [Pseudomonas putida]

Copado, J.; Sandoval, R.; Castellanos, A.; Padilla-Vaca, F.; Franco, B. A protein complex bearing an oxidase with napthalene dihydrodiol dehydrogenase activity is induced in Mucor circinelloides strain YR-1 during growth on polycyclic aromatic compounds (2018), Antonie van Leeuwenhoek, 111, 297-309 .
Organisms: Mucor circinelloides, Mucor circinelloides YR-1
Protein: isolated from a polluted field near a petrochemical facility in Mexico [Mucor circinelloides, Mucor circinelloides YR-1]
Substrates and products: (1R,2S)-1,2-dihydronaphthalene-1,2-diol + NADP+ -> naphthalene-1,2-diol + NADH + H+ (substrate preference for the cis-naphthalene over the trans-naphthalene) [Mucor circinelloides, Mucor circinelloides YR-1]; (1R,2S)-cis-1,2-dihydronaphthalene-1,2-diol + NADP+ -> naphthalene-1,2-diol + NADH + H+ (substrate preference for the cis-naphthalene over the trans-naphthalene) [Mucor circinelloides, Mucor circinelloides YR-1]
Cofactors: NADP+ (NADP+-dependent enzyme) [Mucor circinelloides]
Inhibitors (-): dihydroxy naphthalene (potent inhibitor at a 6 mM) [Mucor circinelloides]
KM: 5.42 mM for (1R,2S)-1,2-dihydronaphthalene-1,2-diol (pH 8.5, 25°C) [Mucor circinelloides]; 12.74 mM for NADP+ (pH 8.5, 25°C, cosubstrate: (1R,2S)-cis-1,2-dihydronaphthalene-1,2-diol) [Mucor circinelloides]; 14.88 mM for (1R,2S)-cis-1,2-dihydronaphthalene-1,2-diol (pH 8.5, 25°C) [Mucor circinelloides]; 23.55 mM for NADP+ (pH 8.5, 25°C, cosubstrate: (1R,2S)-trans-1,2-dihydronaphthalene-1,2-diol) [Mucor circinelloides]
Expression: up-regulated (induced by phenanthrene as carbon source) [Mucor circinelloides]
Subunits: 10 * 57000, SDS-PAGE [Mucor circinelloides]
Molecular weight: 541000 Da (acrylamide gel electrophoresis enzyme complex) [Mucor circinelloides]
pH optimum: 8-10 [Mucor circinelloides]
pI: 8 (isoelectric focusing) [Mucor circinelloides]
Purification: partial [Mucor circinelloides]
Names used: naphthalene dihydrodiol dehydrogenase [Mucor circinelloides]; NDDPI [Mucor circinelloides]

Park, A.K.; Kim, H.; Kim, I.S.; Roh, S.J.; Shin, S.C.; Lee, J.H.; Park, H.; Kim, H.W. Crystal structure of cis-dihydrodiol naphthalene dehydrogenase (NahB) from Pseudomonas sp. MC1 Insights into the early binding process of the substrate (2017), Biochem. Biophys. Res. Commun., 491, 403-408 .
Organisms: Pseudomonas sp. MC1
Protein: nahB (G9G7I7)
Crystal structure: sitting-drop vapor-diffusion method, crystal structures of NahB in the absence and presence of NAD+ and 2,3-dihydroxybiphenyl. Structure analysis suggests that the flexible substrate-binding loop allows the enzyme (NahB) to accommodate diverse substrates
Cloning: expression in Escherichia coli BL21 (DE3) with an N-terminal hexahistidine tag
Names used: cis-dihydrodiol naphthalene dehydrogenase; NahB